An enzyme

The enzyme described above: Transferred to 1.3.8.5
EC 1.3.99.12
Class: Oxidoreductases > Acting on the CH-CH group of donors > With unknown physiological acceptors

## Comment
Transferred entry: 2-methylacyl-CoA dehydrogenase. Now classified as EC 1.3.8.5, 2-methyl-branched-chain-enoyl-CoA reductase.

## History
EC 1.3.99.12 created 1986, deleted 2020
